xylulose degradation
GO-CAM causal activity model. Organism: Saccharomyces cerevisiae S288C.
Gene products: XKS1

Activities:
1. D-xylulokinase activity, enabled by XKS1 [automatically integrated combinatorial, mutant phenotype: GO_REF:0000123, PMID 9595677]
   D-xylulose + ATP(4-) => hydron + ADP(3-) + D-xylulose 5-phosphate(2-) [GO_REF:0000123]
   occurs in: cytosol [GO_REF:0000123]
   part of: xylulose catabolic process [GO_REF:0000123]